MNXR196570: reaction in the MetaNetX namespace

Reaction: 3,4-dihydroxybenzoate (MNXM1137687) + O2 (MNXM735438) = (2Z,4Z)-2-hydroxy-5-carboxymuconate-6-semialdehyde (MNXM1369703) + H(+) (MNXM1)
Mass and charge balanced.
Compounds:
- 3,4-dihydroxybenzoate (MNXM1137687; chebi:36241), C7H5O4, charge -1, SMILES O=C([O-])C1=CC(O)=C(O)C=C1
- O2 (MNXM735438; chebi:15379), O2, charge 0, SMILES O=O
- (2Z,4Z)-2-hydroxy-5-carboxymuconate-6-semialdehyde (MNXM1369703; metacycM:CPD-14966), C7H4O6, charge -2, SMILES O=C/C(=C/C=C(\O)C(=O)[O-])C(=O)[O-]
- H(+) (MNXM1; mnx:PROTON), H, charge 1, SMILES [H+]
EC numbers: 1.13.11

The same reaction in each source database:
- MetaCyc RXN-10882: protocatechuate + dioxygen => (2Z,4Z)-2-hydroxy-5-carboxymuconate-6-semialdehyde + H+
